dTDP-4-oxo-2,6-dideoxy-D-glucose (cpd08719) in ModelSEED biochemistry

formula C16H22N2O14P2, charge -2, mass 528.0

Formed in:
- NADPH + H+ + dTDP 1-ester with (6R)-5,6-dihydro-4-hydroxy-6-methyl-5-oxo-2H-pyran <=> NADP + dTDP-4-oxo-2,6-dideoxy-D-glucose (rxn04292, EC 1.17.1.-)
- NADPH + H+ + dTDP-3,4-dioxo-2,6-dideoxy-D-glucose <=> NADP + dTDP-4-oxo-2,6-dideoxy-D-glucose (rxn14275, EC 1.1.1.-)
Consumed in:
- NADPH + H+ + dTDP-4-oxo-2,6-dideoxy-D-glucose <=> NADP + dTDP-L-olivose (rxn04293)
- 2 H+ + dTDP-4-oxo-2,6-dideoxy-D-glucose <=> dTDP-D-olivose (rxn04307)
- dTDP-4-oxo-2,6-dideoxy-D-glucose <=> dTDP-4-oxo-2,6-dideoxy-L-mannose (rxn14112, EC 5.1.3.-)
- dTDP-4-oxo-2,6-dideoxy-D-glucose <=> dTDP-4-oxo-2,6-dideoxy-L-glucose (rxn14314)